# SUB1
Organism: Homo sapiens

Complexes listed under this subunit:
- SUB1 x8 [PDB; PDB:1pcf, PDB:7e4w, PDB:2c62, PDB:6ycs, PDB:4usg]
- HNF4A-SUB1 complex: HNF4A, SUB1 [CORUM, Compleat; PMID 17317687, 16003322]